Biosynthesis of coformycin, aristeromycin in Micromonospora haikouensis

Organism: Micromonospora haikouensis (NCBI taxon 686309)
Biosynthetic class: other
Locus: FMCW01000024.1, positions 49762-74294. Evidence linking the locus to the compound: Heterologous expression; Knock-out studies; Enzymatic assays
Annotation: completeness unknown, quality questionable.

Compounds
coformycin: SMILES OC[C@H]1O[C@@H](N2C=NC3=C2NC=NC[C@H]3O)[C@H](O)[C@@H]1O; database ids npatlas:NPA032755
aristeromycin: SMILES C1[C@@H]([C@H]([C@H]([C@@H]1N2C=NC3=C2N=CN=C3N)O)O)CO; database ids npatlas:NPA018381, pubchem:65269, chemspider:58761

Genes, in cluster order
GA0070558_12444 (SCF06432.1; 367 aa, - strand): Predicted arabinose efflux permease, MFS family
GA0070558_12445 (SCF06440.1; 272 aa, - strand): 5'-methylthioadenosine phosphorylase
GA0070558_12446 (SCF06447.1; 325 aa, - strand): GDP-L-fucose synthase. predicted role: biosynthetic, additional; domain order PKS_KR
GA0070558_12447 (SCF06455.1; 488 aa, - strand): IMP dehydrogenase
GA0070558_12448 (SCF06463.1; 330 aa, - strand): adenosine deaminase
GA0070558_12449 (SCF06470.1; 248 aa, - strand): Phosphoglycolate phosphatase, HAD superfamily. predicted role: biosynthetic, additional
GA0070558_12450 (SCF06476.1; 373 aa, - strand): Cof subfamily of IIB subfamily of haloacid dehalogenase superfamily/HAD-superfamily hydrolase, subfamily IIB. predicted role: biosynthetic, additional
GA0070558_12451 (SCF06487.1; 239 aa, - strand): Short-chain dehydrogenase. predicted role: biosynthetic, additional
GA0070558_12452 (SCF06495.1; 243 aa, - strand): phosphoribosylaminoimidazole-succinocarboxamide synthase
GA0070558_12453 (SCF06506.1; 230 aa, - strand): probable phosphoglycerate mutase. predicted role: biosynthetic, additional
GA0070558_12454 (SCF06515.1; 407 aa, - strand): adenosylhomocysteinase. predicted role: biosynthetic, additional; domains 2-Hacid_dh_C
GA0070558_12455 (SCF06525.1; 422 aa, - strand): adenosylhomocysteinase. predicted role: biosynthetic, additional; domains 2-Hacid_dh_C
GA0070558_12456 (SCF06535.1; 272 aa, - strand): methylthioadenosine phosphorylase
GA0070558_12457 (SCF06541.1; 474 aa, - strand): Phosphomannomutase
GA0070558_12458 (SCF06555.1; 417 aa, - strand): adenosylhomocysteinase. predicted role: biosynthetic, additional; domains 2-Hacid_dh_C
GA0070558_12459 (SCF06559.1; 344 aa, - strand): ribokinase. predicted role: biosynthetic, additional
GA0070558_12460 (SCF06566.1; 139 aa, - strand): Enamine deaminase RidA, house cleaning of reactive enamine intermediates, YjgF/YER057c/UK114 family
GA0070558_12461 (SCF06575.1; 249 aa, - strand): 3-oxoacyl-[acyl-carrier protein] reductase. predicted role: biosynthetic, additional; domain order PKS_KR
GA0070558_12462 (SCF06581.1; 216 aa, - strand): DJ-1/PfpI family protein
GA0070558_12463 (SCF06587.1; 364 aa, - strand): myo-inositol-1-phosphate synthase
GA0070558_12464 (SCF06598.1; 334 aa, - strand): Predicted dehydrogenase. predicted role: biosynthetic, additional
GA0070558_12465 (SCF06606.1; 220 aa, + strand): ATP phosphoribosyltransferase
GA0070558_12466 (SCF06618.1; 493 aa, - strand): adenosylhomocysteinase. predicted role: biosynthetic, additional; domains 2-Hacid_dh_C
GA0070558_12467 (SCF06629.1; 217 aa, - strand): Nucleoside-diphosphate-sugar epimerase. predicted role: biosynthetic, additional; domains RmlD_sub_bind

References: PMID 30217843